Tetralin degradation pathway (EAWAG Biocatalysis/Biodegradation Database)

This pathway was started by Richard Kriske and completed by Jiun-guo Yu, BioC/MicE 5309 and Michael Turnbull, University of Minnesota.
Tetralin (1,2,3,4-tetrahydronaphthalene) is a widely used organic solvent for fats, resins and waxes. It can also be found in many household products like paints, lacquers and shoe polishes. Tetralin absorbed in cells may form toxic hydroperoxides and inhibit bacterial growth in concentrations higher than 100 micromoles/liter. Due to its lipophilic nature, tetralin accumulates in cell membranes resulting in structural and functional changes (Hernaez et al., 2002).
Camphor 5-monooxygenase from Pseudomonas putida PgG 786 and Pseudomonas stutzeri AS39 catalyzes the conversion of tetralin to (R)-1,2,3,4-tetrahydro-1-naphthol. Oxidation of the alcohol yields 1,2,3,4-tetrahydronaphthalone (Grayson et al., 1996). Corynebacterium sp. strain C125 is capable of growing on tetralin as a sole source of carbon. Degradation proceeds via a series of reactions involving hydroxylation, dehydrogenation, extradiol cleavage, and hydrolytic attack (Sikkema et al., 1993) (Hernaez et al., 2002). Tetralin is ultimately converted to pyruvate, an intermediary metabolite, and 7-oxoheptanoate (pimelic semialdehyde). This last compound, in Methanosarcina thermophila, can serve as a precursor to Coenzyme B (Howell et al., 1998).
Organisms known to start this pathway: Corynebacterium sp. C125; Pseudomonas putida PgG 786; Pseudomonas stutzeri AS39; Sphingopyxis macrogoltabida TFA.

Reactions in order from the starting compound:
1. tetralin ring-hydroxylating dioxygenase (EC 1.14.12.-): Tetralin (C1CCc2ccccc2C1) + O2 + NADH  + H+ => cis-1,2-Dihydroxy-1,2,5,6,7,8-hexahydronaphthalene (O[C@H]1C=CC2=C(CCCC2)[C@H]1O) + NAD+; rule bt0367: vic-unsubstituted Aromatic to vic-Dihydrodihydroxyaromatic; reference: Moreno-Ruiz E, Hernaez MJ, Martinez-Perez O, Santero E. J Bacteriol (2003) 185(6): 2026-30.
2. camphor 5-monooxygenase (EC 1.14.15.1): Tetralin (C1CCc2ccccc2C1) + NADH + H+ +  O2 => (R)-1,2,3,4-Tetrahydronaphthol (O[C@@H]1CCCc2ccccc12) + NAD+ + H2O; rule bt0242: secondary Aliphatic to secondary Alcohol; reference: Grayson DA, Tewari YB, Mayhew MP, Vilker VL, Goldberg RN. Arch Biochem Biophys (1996) 332(2): 239-47.
3. 1,2-dihydroxy-1,2,5,6,7,8-hexyhadronaphthalene dehydrogenase (EC 1.3.1.-): cis-1,2-Dihydroxy-1,2,5,6,7,8-hexahydronaphthalene (O[C@H]1C=CC2=C(CCCC2)[C@H]1O) + NAD+ => 1,2-Dihydroxy-5,6,7,8-tetrahydronaphthalene (Oc1ccc2CCCCc2c1O) + NADH + H+; rule bt0255: vic-Dihydrodihydroxyaromatic to vic-Dihydroxyaromatic; reference: Moreno-Ruiz E, Hernaez MJ, Martinez-Perez O, Santero E. J Bacteriol (2003) 185(6): 2026-30.
4. (R)-(-)-1,2,3,4-tetrahydronaphthol dehydrogenase (EC 1.1.1.-): (R)-1,2,3,4-Tetrahydronaphthol (O[C@@H]1CCCc2ccccc12) + NAD+ => 1,2,3,4-Tetrahydronaphthalone (O=C1CCCc2ccccc12) + NADH + H+; rule bt0002: secondary Alcohol to Ketone; reference: Grayson DA, Tewari YB, Mayhew MP, Vilker VL, Goldberg RN. Arch Biochem Biophys (1996) 332(2): 239-47.
5. 1,2-dihydroxy-5,6,7,8-tetrahydronaphthalene extradiol dioxygenase (EC 1.13.11.-): 1,2-Dihydroxy-5,6,7,8-tetrahydronaphthalene (Oc1ccc2CCCCc2c1O) + O2 => 4-(2-Oxocyclohexyl)-2-hydroxy-buta-2,4-dienoate (O\C(=C\C=C1\CCCCC1=O)C([O-])=O) + H+; rule bt0342: 1,2-Dihydroxybenzenoid w fused aliphatic ring to 2-Oxo-3-butenoate aliphatic ring; reference: Hernaez MJ, Floriano B, Rios JJ, Santero E. Appl Environ Microbiol (2002) 68(10): 4841-6.
6. 4-(2-oxocyclohexyl)-2-hydroxy-buta-2,4-dienoate hydrolase (EC 3.7.1.-): 4-(2-Oxocyclohexyl)-2-hydroxy-buta-2,4-dienoate (O\C(=C\C=C1\CCCCC1=O)C([O-])=O) + H2O => 2-Hydroxydec-2,4-diene-1,10-dioate (O\C(=C\C=C\CCCCC([O-])=O)C([O-])=O) + H+; rule bt0040: 1-Aldo/keto-2,4-diene-5-ol to Carboxylate + 1-ene-4-one; reference: Hernaez MJ, Floriano B, Rios JJ, Santero E. Appl Environ Microbiol (2002) 68(10): 4841-6.
7. 2-hydroxydec-2,4-diene-1,10-dioate hydratase (EC 4.2.1.-): 2-Hydroxydec-2,4-diene-1,10-dioate (O\C(=C\C=C\CCCCC([O-])=O)C([O-])=O) + H2O => (2Z)-2,4-Dihydroxydec-2-enedioate (OC(CCCCCC([O-])=O)\C=C(\O)C([O-])=O); reference: Hernaez MJ, Floriano B, Rios JJ, Santero E. Appl Environ Microbiol (2002) 68(10): 4841-6.
8. (2Z)-2,4-dihydroxydec-2-enedioate aldolase (EC 4.1.3.-): (2Z)-2,4-Dihydroxydec-2-enedioate (OC(CCCCCC([O-])=O)\C=C(\O)C([O-])=O) => Pyruvate (CC(=O)C([O-])=O) + 7-Oxoheptanoate ([O-]C(=O)CCCCCC=O); rule bt0044: Enol to Keto; rule bt0043: 2-Oxo-4-hydroxycarboxylate to Aldehyde + Pyruvate; reference: Hernaez MJ, Floriano B, Rios JJ, Santero E. Appl Environ Microbiol (2002) 68(10): 4841-6.

Text map:
          Tetralin                                          Tetralin
  Pseudomonas putida PgG 786                     Sphingopyxis macrogoltabida TFA
  Pseudomonas stutzeri AS39                          Corynebacterium sp. C125
              |                                                 |
              |                                                 |
              |                                                 | tetralin
              | camphor                                         | ring-hydroxylating
              | 5-monooxygenase                                 | dioxygenase
              |                                                 |
              |                                                 |
              v                                                 v
        (R)-1,2,3,4-                              cis-1,2-Dihydroxy-1,2,5,6,7,8-
     Tetrahydronaphthol                                hexahydronaphthalene
              |                                                 |
              |                                                 |
              | (R)-1,2,3,4-tetrahydro-                         | 1,2-dihydroxy-1,2,5,6,7,8-
              | naphthol dehydrogenase                          | hexahydronaphthalene
              |                                                 | dehydrogenase
              |                                                 |
              |                                                 |
              v                                                 v
     1,2,3,4-Tetrahydro-                              1,2-Dihydroxy-5,6,7,8-
         naphthalone                                  tetrahydronaphthalene
                                                                |
                                                                |
                                                                | 1,2-dihydroxy-5,6,7,8
                                                                | tetrahydronaphthalene
                                                                | extradiol dioxygenase
                                                                |
                                                                |
                                                                v
                                                       4-(2-Oxocyclohexyl)-
                                                   2-hydroxy-buta-2,4-dienoate
                                                                |
                                                                |
                                                                | 4-(2-oxocyclohexyl)-2-hydroxy-
                                                                | buta-2,4-dienoate hydrolase
                                                                |
                                                                |
                                                                v
                                                     2-Hydroxydec-2,4-diene-
                                                           1,10-dioate
                                                                |
                                                                |
                                                                | 2-hydroxydec-2,4-diene-
                                                                | 1,10-dioate hydratase
                                                                |
                                                                |
                                                                v
                                                (2Z)-2,4-Dihydroxydec-2-enedioate
                                                                |
                                                                |
                                                                |
                                                                | (2Z)-2,4-dihydroxydec-
                                                                | 2-enedioate aldolase
                                                                |
                                                                |
                                                                |
                                         7-Oxoheptanoate <------+------> Pyruvate
                                                                             |
                                                                             |
                                                                             |
                                                                             v
                                                                        Intermediary
                                                                         Metabolism
                                                                           (KEGG)